A KEGG ortholog group

[Reactions catalysed]
  L-Leucine + H2O + NAD+ <=> 4-Methyl-2-oxopentanoate + Ammonia + NADH + H+ (R01088)
  L-Valine + H2O + NAD+ <=> 3-Methyl-2-oxobutanoic acid + Ammonia + NADH + H+ (R01434)
  L-Isoleucine + NAD+ + H2O <=> (S)-3-Methyl-2-oxopentanoic acid + Ammonia + NADH + H+ (R02196)
  (3R)-beta-Leucine + NAD+ + H2O <=> beta-Ketoisocaproate + Ammonia + NADH + H+ (R03960)

[Pathways]
  Valine, leucine and isoleucine degradation (map00280)
  Valine, leucine and isoleucine biosynthesis (map00290)
  Metabolic pathways (map01100)
  Biosynthesis of secondary metabolites (map01110)

[Functional classification]
  Enzymes > 1. Oxidoreductases > 1.4  Acting on the CH-NH2 group of donors > 1.4.1  With NAD+ or NADP+ as acceptor > 1.4.1.9  this ortholog

This ortholog is leucine dehydrogenase.
KEGG ortholog K00263
EC: 1.4.1.9

[Genes in model organisms]
  Bacillus subtilis subsp. subtilis 168: bcd
  Pseudomonas aeruginosa PAO1: ldh

[Cross-references]
  COG: COG0334
  GO: 0050049

[References]
  Nagata S et al. Gene cloning, purification, and characterization of thermostable and halophilic leucine dehydrogenase from a halophilic thermophile, Bacillus licheniformis TSN9. Appl Microbiol Biotechnol 44:432-8 (1995) PMID:8597545
